Pathway figure: Six signaling pathways associated with the PD-L1 and PD-1 pathways in melanoma
Paper: Gut microbiota affects PD-L1 therapy and its mechanism in melanoma. Shiqi Liu, et al. Cancer Immunol Immunother. 2025 May;74(5). PMC11992302, F2
Candidate Homo sapiens genes, from OCR of the figure and alias matching: PTEN, MTOR, GLI3, GLI2

Caption: Six signaling pathways associated with the PD-L1 and PD-1 pathways in melanoma. The expression and regulation of the PD-1:PD-L1 pathway in melanoma are associated with multiple signaling pathways, including the PI3K/AKT/mTOR signaling pathway, MAPK pathway, JAK/STAT pathway, WNT pathway, NF-κB pathway, and Hedgehog signaling pathway, all of which can directly or indirectly promote the expression of PD-L1 or the proliferation of melanoma. The green dotted line indicates a promoting effect on the PD-1:PD-L1 pathway or on the proliferation of melanoma; the red dotted line indicates an inhibitory effect on the PI3K signaling pathway or on the proliferation of T cells
